Reaction: gamma-carotene (MNXM1048) = 1',2'-Dihydro-gamma-carotene (MNXM9515)
Not balanced or not checked.

The same reaction in each source database:
- KEGG: gamma-Carotene <=> 1',2'-Dihydro-gamma-carotene
- ModelSEED: 2 H+ + gamma-Carotene = 1',2'-Dihydro-gamma-carotene

Names: R07540

Source identifiers: KEGG R07540, ModelSEED rxn15687
MetaNetX MNXR111161
